Impaired, Spermatogenesis leads to Decrease, Reproduction
Key event relationship 3622, AOP-Wiki
Upstream event: Impaired, Spermatogenesis
Downstream event: Decrease, Reproduction

Part of:
- Emerging OPFRS reproductive outcome pathway (AOP 595)